ATP5PD: pathway-derived functional interactions
Reactome functional interaction network. Organism: Homo sapiens.

- ATP5PD is functionally linked, without direction, to [same complex, shared input] LONP1.
- ATP5PD is functionally linked, without direction, to [same complex] ATP5F1A, ATP5F1B, ATP5F1C, ATP5F1D, ATP5F1E, ATP5MC1, ATP5MC2, ATP5MC3, ATP5ME, ATP5MF, ATP5MG, ATP5MJ, ATP5MK, ATP5PB, ATP5PF, ATP5PO, DMAC2L, MT-ATP6, MT-ATP8.